Curated chemical-gene interactions, Comparative Toxicogenomics Database
Organism: Ovis aries

Effects on cell and tissue processes:
- the compound affects regulation of heart rate, in Heart (PMID 19728315)

Compound: Nicotine (MeSH D009538)
